Category: class c glutamate ion calcium sensing
Organism: Homo sapiens
Source: GPCRdb, functional category of intercellular communication
Parent category: receptor

Members (1):
CASR